Kainic Acid
Mus musculus, Comparative Toxicogenomics Database, MeSH D007608

Kainic Acid results in decreased expression of mRNA:
- Acp1, Apoe, B4galt2, Calb1, Camk4, Dgcr6, Egr1, Emc3, Enc1, Etfb, Fbxw5, Fos, Fxyd1, Gadd45b, Gadd45g, H2-K1, Hsd11b1, Idi1, Jagn1, Junb, Kif20a, Klf10, Lmo1, Map3k5, Mast3, Msmo1, Myo5b, Nr4a1, Phxr5, Pick1, Pkp2, Plod3, Rasd1, Rgs16, S1pr1, Sap30l, Slc1a1, Snrk, Sst, Uhmk1, Utp3, Vegfa (PMID 17997037)
- Gria1, Gria2, Gria3, Gria4, Grik1, Grik3, Grik4, Grik5, Grin1, Grin2a, Grin2b, Grin2c, Grin2d, Grin3a, Grin3b (PMID 21589914)
- Cat, Sod2 (PMID 29208536)
- En2 (PMID 19186208)

Kainic Acid results in increased expression of mRNA:
- Abcg2, Adk, Alox12e, Apaf1, C1qb, C4b, Cdh13, Ceacam1, Col1a1, Ctss, Ctsz, Dhx36, Gcnt2, Gfap, Grik2, H2-K1, Mapk3, Mpeg1, Myo9a, Nudcd2, Nudt4, PB1, Qki, Sfpq, Tyrobp, Uri1, Wfs1, Zcchc7, Zfp125 (PMID 17997037)
- Il1b, Il6, Itgam, Map2, Nos2, Rela, Tnf (PMID 21589914)
- Gabrb1, Gabrb3 (PMID 27386150)
- Arc (PMID 30557575)
- Grik1 (PMID 29208536)
- Naip1 (PMID 15046874)
- Serpine1 (PMID 15850565)

Kainic Acid results in decreased expression of protein:
- Cat, Gpx1, Sod1, Sod2 (PMID 29208536)
- Bcl2 (PMID 25453207)
- Sirt1 (PMID 18538940)

Kainic Acid results in increased expression of protein:
- Ctss, Gfap (PMID 17997037)
- Bax (PMID 25453207)
- Fos (PMID 16686654)
- Nr4a2 (PMID 24813937)

Kainic Acid results in increased phosphorylation of protein:
- Camk2a, Gria1, Mapk1, Mapk3 (PMID 34352349)

Kainic Acid results in increased localization of protein:
- Aifm1, Cycs (PMID 16469440)

Kainic Acid results in increased activity of protein:
- Casp3 (PMID 16469440)
- Mmp9 (PMID 30772382)

Kainic Acid results in increased cleavage of protein:
- Casp3 (PMID 25453207)

Kainic Acid results in increased methylation of gene:
- Gria2 (PMID 24098468)

Kainic Acid results in decreased activity of protein:
- Gsk3b (PMID 18619545)

Kainic Acid results in decreased phosphorylation of protein:
- Gsk3b (PMID 25453207)

Kainic Acid results in decreased expression of protein modified form:
- Ncam1 (PMID 30772382)

Kainic Acid affects the localization of protein:
- Nfe2l2 (PMID 18619545)

Interactions in context:
- ADRA1B protein results in increased susceptibility to Kainic Acid (PMID 19125850)
- [cyanoginosin LR co-treated with Kainic Acid] results in increased expression of AIF1 protein (PMID 34352349)
- Minocycline inhibits the reaction [Kainic Acid results in increased localization of AIFM1 protein] (PMID 16469440)
- Valproic Acid inhibits the reaction [Kainic Acid results in increased expression of BAX protein] (PMID 25453207)
- 4-benzyl-2-methyl-1,2,4-thiadiazolidine-3,5-dione inhibits the reaction [Kainic Acid results in decreased expression of BCL2 protein] (PMID 25453207)
- 4-benzyl-2-methyl-1,2,4-thiadiazolidine-3,5-dione promotes the reaction [Valproic Acid inhibits the reaction [Kainic Acid results in decreased expression of BCL2 protein]] (PMID 25453207)
- Valproic Acid inhibits the reaction [Kainic Acid results in decreased expression of BCL2 protein] (PMID 25453207)
- cyanoginosin LR inhibits the reaction [Kainic Acid results in increased phosphorylation of CAMK2A protein] (PMID 34352349)
- 4-benzyl-2-methyl-1,2,4-thiadiazolidine-3,5-dione inhibits the reaction [Kainic Acid results in increased cleavage of CASP3 protein] (PMID 25453207)
- 4-benzyl-2-methyl-1,2,4-thiadiazolidine-3,5-dione promotes the reaction [Valproic Acid inhibits the reaction [Kainic Acid results in increased cleavage of CASP3 protein]] (PMID 25453207)
- Minocycline inhibits the reaction [Kainic Acid results in increased activity of CASP3 protein] (PMID 16469440)
- Valproic Acid inhibits the reaction [Kainic Acid results in increased cleavage of CASP3 protein] (PMID 25453207)
- Minocycline inhibits the reaction [Kainic Acid results in increased localization of CYCS protein] (PMID 16469440)
- DRD2 protein results in decreased susceptibility to Kainic Acid (PMID 11860278)
- [cyanoginosin LR co-treated with Kainic Acid] results in increased phosphorylation of EIF2AK3 protein (PMID 34352349)
- EN2 protein affects the susceptibility to Kainic Acid (PMID 19186208)
- 10,10-bis(4-pyridinylmethyl)-9(10H)-anthracenone inhibits the reaction [Valproic Acid inhibits the reaction [Kainic Acid results in increased expression of FOS protein]] (PMID 26348896)
- Dizocilpine Maleate inhibits the reaction [[Kainic Acid co-treated with dihydroxyethyldithiocarbamate] results in increased expression of FOS protein] (PMID 16686654)
- [Kainic Acid co-treated with dihydroxyethyldithiocarbamate] results in increased expression of FOS protein (PMID 16686654)
- Valproic Acid inhibits the reaction [Kainic Acid results in increased expression of FOS protein] (PMID 26348896)
- Quercetin inhibits the reaction [Kainic Acid results in increased expression of GABRB1 mRNA] (PMID 27386150)
- Quercetin inhibits the reaction [Kainic Acid results in increased expression of GABRB3 mRNA] (PMID 27386150)
- PTGS2 affects the reaction [Kainic Acid results in increased expression of GFAP mRNA] (PMID 21589914)
- Celecoxib promotes the reaction [Kainic Acid results in decreased expression of GRIA1 mRNA] (PMID 21589914)
- Kainic Acid inhibits the reaction [cyanoginosin LR results in increased expression of and results in increased phosphorylation of GRIA1 protein] (PMID 34352349)
- PTGS2 affects the reaction [Kainic Acid results in decreased expression of GRIA1 mRNA] (PMID 21589914)
- Celecoxib promotes the reaction [Kainic Acid results in decreased expression of GRIA2 mRNA] (PMID 21589914)
- GRIA2 protein affects the susceptibility to Kainic Acid (PMID 10551584)
- RG108 inhibits the reaction [Kainic Acid results in increased methylation of GRIA2 gene] (PMID 24098468)
- Celecoxib promotes the reaction [Kainic Acid results in decreased expression of GRIA3 mRNA] (PMID 21589914)
- Celecoxib promotes the reaction [Kainic Acid results in decreased expression of GRIA4 mRNA] (PMID 21589914)
- Celecoxib promotes the reaction [Kainic Acid results in decreased expression of GRIK1 mRNA] (PMID 21589914)
- PTGS2 affects the reaction [Kainic Acid results in decreased expression of GRIK1 mRNA] (PMID 21589914)
- [Celecoxib co-treated with Kainic Acid] results in decreased expression of GRIK2 mRNA (PMID 21589914)
- [Celecoxib co-treated with Kainic Acid] results in decreased expression of GRIK3 mRNA (PMID 21589914)
- [Celecoxib co-treated with Kainic Acid] results in decreased expression of GRIK4 mRNA (PMID 21589914)
- Kainic Acid promotes the reaction [cyanoginosin LR affects the localization of GRIK4 protein] (PMID 34352349)
- Celecoxib promotes the reaction [Kainic Acid results in decreased expression of GRIK5 mRNA] (PMID 21589914)
- PTGS2 affects the reaction [Kainic Acid results in decreased expression of GRIK5 mRNA] (PMID 21589914)
- Celecoxib promotes the reaction [Kainic Acid results in decreased expression of GRIN1 mRNA] (PMID 21589914)
- Celecoxib promotes the reaction [Kainic Acid results in decreased expression of GRIN2A mRNA] (PMID 21589914)
- Celecoxib promotes the reaction [Kainic Acid results in decreased expression of GRIN2B mRNA] (PMID 21589914)
- Celecoxib promotes the reaction [Kainic Acid results in decreased expression of GRIN2C mRNA] (PMID 21589914)
- PTGS2 affects the reaction [Kainic Acid results in decreased expression of GRIN2C mRNA] (PMID 21589914)
- Celecoxib promotes the reaction [Kainic Acid results in decreased expression of GRIN2D mRNA] (PMID 21589914)
- PTGS2 affects the reaction [Kainic Acid results in decreased expression of GRIN2D mRNA] (PMID 21589914)
- Celecoxib promotes the reaction [Kainic Acid results in decreased expression of GRIN3A mRNA] (PMID 21589914)
- PTGS2 affects the reaction [Kainic Acid results in decreased expression of GRIN3A mRNA] (PMID 21589914)
- Celecoxib promotes the reaction [Kainic Acid results in decreased expression of GRIN3B mRNA] (PMID 21589914)
- 4-benzyl-2-methyl-1,2,4-thiadiazolidine-3,5-dione inhibits the reaction [Kainic Acid results in decreased phosphorylation of GSK3B protein] (PMID 25453207)
- 4-benzyl-2-methyl-1,2,4-thiadiazolidine-3,5-dione promotes the reaction [Valproic Acid inhibits the reaction [Kainic Acid results in decreased phosphorylation of GSK3B protein]] (PMID 25453207)
- Valproic Acid inhibits the reaction [Kainic Acid results in decreased phosphorylation of GSK3B protein] (PMID 25453207)
- HPCA protein results in decreased susceptibility to Kainic Acid (PMID 15607944)
- Dizocilpine Maleate inhibits the reaction [[Kainic Acid co-treated with dihydroxyethyldithiocarbamate] results in increased expression of HSPA1A protein] (PMID 16686654)
- GYKI 52466 inhibits the reaction [[Kainic Acid co-treated with dihydroxyethyldithiocarbamate] results in increased expression of HSPA1A protein] (PMID 16686654)
- [Kainic Acid co-treated with dihydroxyethyldithiocarbamate] results in increased expression of HSPA1A protein (PMID 16686654)
- IL12A protein affects the susceptibility to Kainic Acid (PMID 15474355)
- PTGS2 affects the reaction [Kainic Acid results in increased expression of IL1B mRNA] (PMID 21589914)
- IL6 protein results in increased susceptibility to Kainic Acid (PMID 12836160)
- PTGS2 affects the reaction [Kainic Acid results in increased expression of IL6 mRNA] (PMID 21589914)
- PTGS2 affects the reaction [Kainic Acid results in increased expression of ITGAM mRNA] (PMID 21589914)
- LEP protein results in decreased susceptibility to Kainic Acid (PMID 17993459)
- PTGS2 affects the reaction [Kainic Acid results in increased expression of MAP2 mRNA] (PMID 21589914)
- cyanoginosin LR promotes the reaction [Kainic Acid results in increased phosphorylation of MAPK1 protein] (PMID 34352349)
- cyanoginosin LR promotes the reaction [Kainic Acid results in increased phosphorylation of MAPK3 protein] (PMID 34352349)
- MMP9 protein affects the reaction [Kainic Acid results in decreased expression of NCAM1 protein modified form] (PMID 30772382)
- MPDZ protein affects the susceptibility to Kainic Acid (PMID 14960011)
- MT1 protein results in decreased susceptibility to Kainic Acid (PMID 10947810)
- MT2 protein results in decreased susceptibility to Kainic Acid (PMID 10947810)
- PTGS2 affects the reaction [Kainic Acid results in increased expression of NOS2 mRNA] (PMID 21589914)
- NPY protein results in decreased susceptibility to Kainic Acid (PMID 15451008)
- NRP2 protein affects the susceptibility to Kainic Acid (PMID 18657176)
- PPIF results in increased susceptibility to Kainic Acid (PMID 21378209)
- [cyanoginosin LR co-treated with Kainic Acid] results in increased phosphorylation of PRKCD protein (PMID 34352349)
- PTGS2 affects the reaction [Kainic Acid results in increased expression of RELA mRNA] (PMID 21589914)
- PTGS2 affects the reaction [Kainic Acid results in increased expression of TNF mRNA] (PMID 21589914)
- PTGS2 gene mutant form results in increased susceptibility to Kainic Acid (PMID 18834901, 21589914)
- [PTGS2 gene mutant form results in increased susceptibility to Kainic Acid] which results in increased abundance of Dinoprost (PMID 18834901)
- [PTGS2 gene mutant form results in increased susceptibility to Kainic Acid] which results in increased abundance of Dinoprostone (PMID 18834901)
- [PTGS2 gene mutant form results in increased susceptibility to Kainic Acid] which results in increased abundance of Prostaglandin D2 (PMID 18834901)
- [PTGS2 gene mutant form results in increased susceptibility to Kainic Acid] which results in increased abundance of Thromboxane B2 (PMID 18834901)
- RBFOX1 gene mutant form results in increased susceptibility to Kainic Acid (PMID 21623373)
- Guanethidine inhibits the reaction [Kainic Acid results in increased expression of SERPINE1 mRNA] (PMID 15850565)
- Mecamylamine inhibits the reaction [Kainic Acid results in increased expression of SERPINE1 mRNA] (PMID 15850565)
- Phentolamine inhibits the reaction [Kainic Acid results in increased expression of SERPINE1 mRNA] (PMID 15850565)
- [Kainic Acid co-treated with zinc chloride] results in decreased expression of SLC1A2 protein (PMID 19061913)
- SLC6A2 protein results in increased susceptibility to Kainic Acid (PMID 15911120)
- TNF protein promotes the reaction [Kainic Acid results in increased uptake of Cobalt] (PMID 15869941)

Effects on cell and tissue processes:
- Kainic Acid results in increased apoptotic DNA fragmentation (PMID 16469440)
- Minocycline inhibits the reaction [Kainic Acid results in increased apoptotic DNA fragmentation] (PMID 16469440)
- Kainic Acid results in increased apoptotic process (PMID 16469440)
- Minocycline inhibits the reaction [Kainic Acid results in increased apoptotic process] (PMID 16469440)
- Kainic Acid results in increased cell death, in Cerebral Cortex, Neurons, Cells, Cultured (PMID 9930745)
- Kainic Acid results in increased cell death, in Hippocampus (PMID 18619545)
- Kainic Acid results in increased cell death, in CA3 Region, Hippocampal, Pyramidal Cells (PMID 21651901)
- [Lithium co-treated with sulforaphane] inhibits the reaction [Kainic Acid results in increased cell death], in Hippocampus (PMID 18619545)
- MMP9 protein affects the reaction [Kainic Acid results in increased cell death], in Retinal Ganglion Cells (PMID 30772382)
- NCAM1 protein affects the reaction [MMP9 protein affects the reaction [Kainic Acid results in increased cell death]], in Retinal Ganglion Cells (PMID 30772382)
- NFE2L2 gene mutant form inhibits the reaction [[Lithium co-treated with sulforaphane] inhibits the reaction [Kainic Acid results in increased cell death]], in Hippocampus (PMID 18619545)
- NFE2L2 inhibits the reaction [Kainic Acid results in increased cell death], in Hippocampus (PMID 18619545)
- [cyanoginosin LR co-treated with Kainic Acid] affects lipid catabolic process, in Hippocampus (PMID 34352349)
- [[cyanoginosin LR co-treated with Kainic Acid] results in increased lipid catabolic process] which affects the abundance of Malondialdehyde, in Hippocampus (PMID 34352349)
- Kainic Acid results in increased lipid oxidation, in Hippocampus, Neurons, Cell Line (PMID 29208536)
- [Kainic Acid results in increased lipid oxidation] which results in increased abundance of Malondialdehyde, in Hippocampus, Neurons, Cell Line (PMID 29208536)
- Kainic Acid results in increased membrane lipid catabolic process, in Cerebral Cortex, Mitochondria (PMID 12573517)
- Melatonin inhibits the reaction [Kainic Acid results in increased membrane lipid catabolic process], in Cerebral Cortex, Mitochondria (PMID 12573517)
- trisialoganglioside GT1 inhibits the reaction [Kainic Acid results in increased membrane lipid catabolic process], in Cerebral Cortex, Mitochondria (PMID 12573517)
- 6-Cyano-7-nitroquinoxaline-2,3-dione inhibits the reaction [Kainic Acid results in increased negative regulation of neuron projection arborization], in Spinal Cord, Motor Neurons, Cells, Cultured (PMID 29937981)
- Kainic Acid results in increased negative regulation of neuron projection arborization, in Spinal Cord, Motor Neurons, Cells, Cultured (PMID 29937981)
- Riluzole analog inhibits the reaction [Kainic Acid results in increased negative regulation of neuron projection arborization], in Spinal Cord, Motor Neurons, Cells, Cultured (PMID 29937981)
- Riluzole inhibits the reaction [Kainic Acid results in increased negative regulation of neuron projection arborization], in Spinal Cord, Motor Neurons, Cells, Cultured (PMID 29937981)
- 6-Cyano-7-nitroquinoxaline-2,3-dione inhibits the reaction [Kainic Acid results in decreased neurofilament cytoskeleton organization], in Cerebral Cortex, Neurons, Cells, Cultured (PMID 29937981)
- 6-Cyano-7-nitroquinoxaline-2,3-dione inhibits the reaction [[Kainic Acid results in decreased neurofilament cytoskeleton organization] which results in decreased expression of MAP2 protein], in Cerebral Cortex, Neurons, Cells, Cultured (PMID 29937981)
- Kainic Acid results in decreased neurofilament cytoskeleton organization, in Cerebral Cortex, Neurons, Cells, Cultured (PMID 29937981)
- [Kainic Acid results in decreased neurofilament cytoskeleton organization] which results in decreased expression of MAP2 protein, in Cerebral Cortex, Neurons, Cells, Cultured (PMID 29937981)
- Riluzole analog inhibits the reaction [Kainic Acid results in decreased neurofilament cytoskeleton organization], in Cerebral Cortex, Neurons, Cells, Cultured (PMID 29937981)
- Riluzole analog inhibits the reaction [[Kainic Acid results in decreased neurofilament cytoskeleton organization] which results in decreased expression of MAP2 protein], in Cerebral Cortex, Neurons, Cells, Cultured (PMID 29937981)
- [cyanoginosin LR co-treated with Kainic Acid] results in increased neuron death, in CA3 Region, Hippocampal, Pyramidal Cells (PMID 34352349)
- Kainic Acid results in increased peptidase activator activity involved in apoptotic process, in Hippocampus, Neurons, Cell Line (PMID 29208536)
- 2-(4-morpholinyl)-8-phenyl-4H-1-benzopyran-4-one promotes the reaction [Kainic Acid results in increased positive regulation of neuron apoptotic process], in Hippocampus, Neurons, Cell Line (PMID 29208536)
- 6,7-dihydroxyflavone inhibits the reaction [Kainic Acid results in increased positive regulation of neuron apoptotic process], in Hippocampus (PMID 20133810)
- IGF1 protein inhibits the reaction [Kainic Acid results in increased positive regulation of neuron apoptotic process], in Hippocampus, Neurons, Cell Line (PMID 29208536)
- IGF1R protein inhibits the reaction [Kainic Acid results in increased positive regulation of neuron apoptotic process], in Hippocampus, Neurons, Cell Line (PMID 29208536)
- Kainic Acid results in increased positive regulation of neuron apoptotic process, in Hippocampus, Neurons, Cell Line (PMID 29208536)
- Kainic Acid results in increased positive regulation of neuron apoptotic process, in Hippocampus (PMID 20133810)
- Kainic Acid results in decreased positive regulation of protein kinase B signaling, in Hippocampus (PMID 25453207)
- Valproic Acid inhibits the reaction [Kainic Acid results in decreased positive regulation of protein kinase B signaling], in Hippocampus (PMID 25453207)
- Kainic Acid results in increased positive regulation of superoxide anion generation, in Hippocampus, Neurons, Cell Line (PMID 29208536)
- Kainic Acid inhibits the reaction [Potassium Chloride results in increased positive regulation of voltage-gated calcium channel activity], in Cerebral Cortex, Neurons, Cells, Cultured (PMID 29937981)
- Riluzole analog inhibits the reaction [Kainic Acid inhibits the reaction [Potassium Chloride results in increased positive regulation of voltage-gated calcium channel activity]], in Cerebral Cortex, Neurons, Cells, Cultured (PMID 29937981)
- Riluzole inhibits the reaction [Kainic Acid inhibits the reaction [Potassium Chloride results in increased positive regulation of voltage-gated calcium channel activity]], in Cerebral Cortex, Neurons, Cells, Cultured (PMID 29937981)
- [cyanoginosin LR co-treated with Kainic Acid] results in increased protein oxidation, in Hippocampus (PMID 34352349)
- [cyanoginosin LR co-treated with Kainic Acid] affects reactive oxygen species metabolic process, in Hippocampus (PMID 34352349)
- [[cyanoginosin LR co-treated with Kainic Acid] affects reactive oxygen species metabolic process] which results in increased abundance of Reactive Oxygen Species, in Hippocampus (PMID 34352349)
- Kainic Acid affects regulation of DNA-binding transcription factor activity, in CA1 Region, Hippocampal, Pyramidal Cells, Neurons (PMID 24813937)
- Kainic Acid affects regulation of DNA-binding transcription factor activity, in CA3 Region, Hippocampal, Pyramidal Cells, Neurons (PMID 24813937)
- Kainic Acid results in increased response to oxidative stress, in Hippocampus (PMID 18619545)
- [Lithium co-treated with sulforaphane] inhibits the reaction [Kainic Acid results in increased response to oxidative stress], in Hippocampus (PMID 18619545)
- NFE2L2 gene mutant form inhibits the reaction [[Lithium co-treated with sulforaphane] inhibits the reaction [Kainic Acid results in increased response to oxidative stress]], in Hippocampus (PMID 18619545)
- NFE2L2 inhibits the reaction [Kainic Acid results in increased response to oxidative stress], in Hippocampus (PMID 18619545)
